L-histidine biosynthesis in Salinispora tropica (strain ATCC BAA-916 / DSM 44818 / JCM 13857 / NBRC 105044 / CNB-440)

Class: Amino-acid biosynthesis

Sub-pathway: L-histidine from 5-phospho-alpha-D-ribose 1-diphosphate
Step 1 of 9: ATP phosphoribosyltransferase, gene hisG (Strop_1880), UniProt A4X642, EC 2.4.2.17
  1-(5-phospho-beta-D-ribosyl)-ATP + diphosphate = 5-phospho-alpha-D-ribose 1-diphosphate + ATP [RHEA:18473]
  Cofactors: Mg(2+)
  Regulation: Feedback inhibited by histidine.
  Location: Cytoplasm
  Evidence for the pathway: by sequence model
Step 4 of 9: 1-(5-phosphoribosyl)-5-[(5-phosphoribosylamino)methylideneamino] imidazole-4-carboxamide isomerase, gene hisA (Strop_3190), UniProt A4X9Q0, EC 5.3.1.16
  1-(5-phospho-beta-D-ribosyl)-5-[(5-phospho-beta-D-ribosylamino)methylideneamino]imidazole-4-carboxamide = 5-[(5-phospho-1-deoxy-D-ribulos-1-ylimino)methylamino]-1-(5-phospho-beta-D-ribosyl)imidazole-4-carboxamide [RHEA:15469]
  Location: Cytoplasm
  Evidence for the pathway: by sequence model
Step 5 of 9: Imidazole glycerol phosphate synthase subunit HisF, gene hisF (Strop_3187), UniProt A4X9P7, EC 4.3.2.10
  5-[(5-phospho-1-deoxy-D-ribulos-1-ylimino)methylamino]-1-(5-phospho-beta-D-ribosyl)imidazole-4-carboxamide + L-glutamine = D-erythro-1-(imidazol-4-yl)glycerol 3-phosphate + 5-amino-1-(5-phospho-beta-D-ribosyl)imidazole-4-carboxamide + L-glutamate + H(+) [RHEA:24793]
  Location: Cytoplasm
  Function: IGPS catalyzes the conversion of PRFAR and glutamine to IGP, AICAR and glutamate. The HisF subunit catalyzes the cyclization activity that produces IGP and AICAR from PRFAR using the ammonia provided by the HisH subunit.
  Evidence for the pathway: by sequence model
Step 6 of 9: Imidazoleglycerol-phosphate dehydratase, gene hisB (Strop_3194), UniProt A4X9Q4, EC 4.2.1.19
  D-erythro-1-(imidazol-4-yl)glycerol 3-phosphate = 3-(imidazol-4-yl)-2-oxopropyl phosphate + H2O [RHEA:11040]
  Location: Cytoplasm
  Evidence for the pathway: by sequence model
